RFX1: pathway-derived functional interactions
Reactome functional interaction network. Organism: Homo sapiens.

- RFX1 is acted on by [expression control] FOS, IRF3, MXI1, NFYA, NFYB, PBX3, SP1, SP2, TAL1.